Organism: Homo sapiens

Regulation collected from pathway and interaction resources:
TP53 (Cellular tumor antigen p53) induces transcription of [this gene product] [HTRI, HTRIdb, DoRothEA confidence D; PMID 16980608]

Intercellular roles and location: intracellular, receptor

Target: TAF1L
Identifier: Q8IZX4
Protein name: Transcription initiation factor TFIID subunit 1-like